Pathway figure: Non-Coding RNAs in Autophagy During Carcinogenesis
Paper: The Role of Non-Coding RNAs in Autophagy During Carcinogenesis. Patricia de la Cruz-Ojeda, et al. Front Cell Dev Biol. 2022;10:799392. PMC8926078, F1
Possible Homo sapiens genes, matched automatically to the figure's text: TSC1, TSC2, ULK2, ULK1, ATG101, ATG13, PTEN, HMGB1, BNIP3, AMBRA1, ATG14, ATG7, ATG3, EGFR, UVRAG, ATG12, ATG5, ATG10, STX17

Caption: The central role of Beclin-1 during autophagy. Autophagy phases could be divided into: initiation, nucleation and formation of the phagophore, elongation and formation of the autophagosome, and fusion with the lysosome to form the autophagolysosome for degradation. The initiation step is mainly controlled by the Unc-51 like autophagy activating kinase (ULK) complex. Endoplasmic reticulum (ER) stress promotes initiation of autophagy activating the ULK complex. Also, mammalian target of rapamycin complex 1 (mTORC1) inhibits autophagy by regulating ULK1 phosphorylation. mTORC1 activity is inhibited by the Tuberous sclerosis complex 1 and 2 (TSC1, TSC2). AMP-activated protein kinase (AMPK) positively regulates autophagy by promoting TSC complex. Furthermore, tyrosine kinase receptors constitute upstream regulators of mTORC1 by promoting Akt activity, which inhibit TSC, by means of phosphatidylinositol (3,4,5)-trisphosphate (PIP3) production by phosphatidylinositol-3 kinase (PI3K) class I. The tumor suppressor phosphatase and tensin homolog (PTEN) promotes this signaling. Once the autophagic induction has been triggered, the class III PI3K complex allows the formation of the phagophore. The Beclin-1 complex is constituted by Beclin-1, ATG14, vacuolar protein sorting 34 (Vps34), vacuolar protein sorting 15 (Vps15) and autophagy protein 1 (AMBRA1). This complex I specifically focuses Beclin-1 on autophagic functions. Cell death induction by cell death receptor activation leads to caspase-8 cleavage, which ultimately inactivates Beclin-1 so that cells can undergo apoptosis. Beclin-1 interactions with Mcl-1, Bcl-2, Bcl-xL and Bim prevent its association with the pre-autophagosomal membrane, blocking autophagy. This inhibition could be reversed by high mobility group box 1 (HMGB1), c-Jun N-terminal protein kinase 1 (JNK), Noxa, BCL2/adenovirus E1B 19 kDa protein-interacting protein 3 (BNIP3) and death-associated protein kinase (DAPK) related signaling. Beclin-1 also displays non-autophagic properties when assembled into the Beclin-1 complex II, in conjunction with UV radiation resistance associated (UVRAG), BIF-1, AMBRA1, Vps34 and Vps15. In this complex, Beclin-1 participates in the endosomal pathway of epidermal growth factor receptor (EGFR), transferrin receptor type 1 (TFR1) and HER2. Receptors could be internalized into endosomes and sorted to multivesicular endosomes (MVEs). Together with phosphatidylinositol 3-phosphate (PI3P) production and recruitment of hepatocyte growth factor tyrosine kinase substrate (HRS). Beclin-1 promotes degradation of receptors after fusion with lysosomes. Otherwise, in the absence of Beclin-1, receptors would be recycled to the plasma membrane to promote survival. Beclin-1 pivots between both complexes to promote anti-tumoral functions. Other two complexes participate in the elongation of the pre-autophagosomal membrane: the LC3 conjugation system and the ATG12-ATG5 system. After formation, the autophagosome fuses with lysosomes, where syntaxin 17 (STX17) plays a major role.
